Type: protein
Organism: Homo sapiens

Curated causal relations that act on it:
MITF (Microphthalmia-associated transcription factor) increases the expression of [this protein] by transcriptional regulation (indirect).
  Evidence (PMID 12819038; Homo sapiens, melanoma cell): The results of the present work demonstrate that the essential melanocyte-specific transcription factor MITF regulates expression of the genes encoding the melanoma tumor markers [this protein] and SILV. MITF up- or down-regulation is seen to correspondingly modulate expression of [this protein] and SILV in parallel directions, at both mRNA and protein levels.

Regulated entity: MLANA
Identifier: Q16655
Protein name: Melanoma antigen recognized by T-cells 1